starch degradation

Organism: Mus musculus
Source: MouseCyc (gene list; steps from MetaCyc)

Reactions in order:
1. starch + n H2O => a large-branched glucan (EC 3.2.1.1; RXN-1823)
2. a large-branched glucan + n H2O => n+1 long-linear α-D-glucan (EC 3.2.1.41; RXN-1824)
3. a long-linear α-D-glucan + n H2O => a linear malto-oligosaccharide (EC 3.2.1; RXN-1825)
4. 2 short 1,4-α-D-glucan <=> a long-linear α-D-glucan + α-D-glucopyranose (EC 2.4.1.25; RXN-1828)
5. a (1→4)-α-D-glucan + H2O => a (1→4)-α-D-glucan + β-maltose (EC 3.2.1.2; RXN-1827)
6. α-maltose + H2O => 2 α-D-glucopyranose (EC 3.2.1.20; RXN-2141)
7. α-D-glucopyranose + ATP => H+ + α-D-glucose 6-phosphate + ADP (EC 2.7.1.2; RXN-1685)
   follows step 4
8. a long-linear α-D-glucan + phosphate => a long-linear α-D-glucan + α-D-glucopyranose 1-phosphate (EC 2.4.1.1; RXN-1826)
   follows step 2
9. α-D-glucopyranose 1-phosphate <=> D-glucopyranose 6-phosphate (EC 5.4.2.2; PHOSPHOGLUCMUT-RXN)
10. α-D-glucose 6-phosphate <=> β-D-glucose 6-phosphate (EC 5.1.3.15; GLUCOSE-6-PHOSPHATE-1-EPIMERASE-RXN; spontaneous)
   follows step 7

Genes (19): Amy2a5, Amy2a1, Amy2b, Amy1, Gbe1, Pygb, Pygl, Pygm, Mgam, Ltk, Hk2, Hk1, Hk3, Hkdc1, Pgm1, Pgm2l1, Pgm2, Pgm3, Pgm5

Identifier: PWY-842
Synonyms: starch mobilization from cereal endosperm; starch degradation from cereal endosperm
Pathway class: Glycan Degradation; Starch Degradation
Linked pathways: β-D-glucose 6-phosphate -> pentose phosphate pathway -> glycolysis I (from glucose 6-phosphate)
Expected taxonomic range: Poaceae
References: PMID 21433287, 10907795, 11361132, 21085740, 2258050, 21098673, 1824915, 12234486, 20192737

Summary (from the reference record of this pathway):
General Background

Plants accumulate and mobilize starch in both photosynthetic tissue (leaves) and non-photosynthetic storage tissues (such as tuber and seed endosperm). In leaves, starch is synthesized during the light period and is degraded during the dark period. In storage tissues, starch is degraded during tuber sprouting and seed germinating. Except for seed endosperm where starch degradation occurs in an acellular tissue, starch degradation generally occurs in the plastids (chloroplast of leaves and amyloplast of tubers) where starch accumulates. Isoforms of the starch degradation enzymes are also found and in many cases abundant in extra-plastidic subcellular locations in leaves and tubers. Their physiological functions are not well understood [PMID 20192737].

About This Pathway

This pathway represents the starch degradation route present in the endosperm of cereal crops. Many details of the pathway as well as the relative importance of the four types of enzymes that contribute to this process, namely α-amylases, β-amylases, limit dextran debranching enzymes, and α-glucosidases, are still the subject of investigation and debate [PMID 20192737, 21098673].
